Secondary metabolite biosynthesis in Boreostereum vibrans (Stereum vibrans)

Class: Secondary metabolite biosynthesis

Member: Aldehyde reductase 1, gene AR1, UniProt P0DYK6, EC 1.1.1.-
  Function: Aldehyde reductase involved in the biosynthesis of vibralactone, one of the strongest lipase inhibitors that contains an unusual beta-lactone-fused bicycle derived from an aryl ring moiety by an oxidative ring-expansion prior to an intramolecular cyclization (PubMed:37301868). All three aldehyde reductases AR1, AR2 and AR3 are able to produce 3-prenyl-4-hydroxybenzylalcohol from 3-prenyl-4-hydroxybenzaldehyde in the presence of NAD(P)H (PubMed:37301868). Activity for AR1 is much higher with NADPH than NADH (PubMed:37301868). The pathway begins with 4-hydroxybenzoate which is converted by the UbiA prenyltransferases (VibP1/VibP2) into 3-prenyl-4-hydroxybenzoate. 3-prenyl-4-hydroxybenzoate is reduced stepwise to the corresponding aldehyde 3-prenyl-4-hydroxybenzaldehyde by catalysis of the carboxylic acid reductase BvCAR. 3-prenyl-4-hydroxybenzaldehyde is then converted to 3-prenyl-4-hydroxybenzylalcohol by aldehyde reductases (BvARs). Subsequently, 3-prenyl-4-hydroxybenzylalcohol undergoes ring-expansive oxygenation catalyzed by an NADPH/FAD-dependent monooxygenase VibO to generate the oxepinone unit in 1,5-seco-vibralactone. Finally, the cyclase VibC catalyzes the cyclization of 1,5-seco-vibralactone to vibralactone (Probable).
  Evidence for the pathway: experimental (PMID:37301868)
Member: Aldehyde reductase 2, gene AR2, UniProt P0DYK7, EC 1.1.1.-
  Function: Aldehyde reductase involved in the biosynthesis of vibralactone, one of the strongest lipase inhibitors that contains an unusual beta-lactone-fused bicycle derived from an aryl ring moiety by an oxidative ring-expansion prior to an intramolecular cyclization (PubMed:37301868). All three aldehyde reductases AR1, AR2 and AR3 are able to produce 3-prenyl-4-hydroxybenzylalcohol from 3-prenyl-4-hydroxybenzaldehyde in the presence of NAD(P)H (PubMed:37301868). The pathway begins with 4-hydroxybenzoate which is converted by the UbiA prenyltransferases (VibP1/VibP2) into 3-prenyl-4-hydroxybenzoate. 3-prenyl-4-hydroxybenzoate is reduced stepwise to the corresponding aldehyde 3-prenyl-4-hydroxybenzaldehyde by catalysis of the carboxylic acid reductase BvCAR. 3-prenyl-4-hydroxybenzaldehyde is then converted to 3-prenyl-4-hydroxybenzylalcohol by aldehyde reductases (BvARs). Subsequently, 3-prenyl-4-hydroxybenzylalcohol undergoes ring-expansive oxygenation catalyzed by an NADPH/FAD-dependent monooxygenase VibO to generate the oxepinone unit in 1,5-seco-vibralactone. Finally, the cyclase VibC catalyzes the cyclization of 1,5-seco-vibralactone to vibralactone (Probable).
  Evidence for the pathway: experimental (PMID:37301868)
Member: Aldehyde reductase 3, gene AR3, UniProt P0DYK8, EC 1.1.1.-
  Function: Aldehyde reductase involved in the biosynthesis of vibralactone, one of the strongest lipase inhibitors that contains an unusual beta-lactone-fused bicycle derived from an aryl ring moiety by an oxidative ring-expansion prior to an intramolecular cyclization (PubMed:37301868). All three aldehyde reductases AR1, AR2 and AR3 are able to produce 3-prenyl-4-hydroxybenzylalcohol from 3-prenyl-4-hydroxybenzaldehyde in the presence of NAD(P)H (PubMed:37301868). The pathway begins with 4-hydroxybenzoate which is converted by the UbiA prenyltransferases (VibP1/VibP2) into 3-prenyl-4-hydroxybenzoate. 3-prenyl-4-hydroxybenzoate is reduced stepwise to the corresponding aldehyde 3-prenyl-4-hydroxybenzaldehyde by catalysis of the carboxylic acid reductase BvCAR. 3-prenyl-4-hydroxybenzaldehyde is then converted to 3-prenyl-4-hydroxybenzylalcohol by aldehyde reductases (BvARs). Subsequently, 3-prenyl-4-hydroxybenzylalcohol undergoes ring-expansive oxygenation catalyzed by an NADPH/FAD-dependent monooxygenase VibO to generate the oxepinone unit in 1,5-seco-vibralactone. Finally, the cyclase VibC catalyzes the cyclization of 1,5-seco-vibralactone to vibralactone (Probable).
  Evidence for the pathway: experimental (PMID:37301868)
Member: Adenylate-forming reductase CAR, gene CAR, UniProt P0DYK5, EC 1.2.1.-
  Cofactors: pantetheine 4'-phosphate
  Function: Adenylate-forming reductase involved in the biosynthesis of vibralactone, one of the strongest lipase inhibitors that contains an unusual beta-lactone-fused bicycle derived from an aryl ring moiety by an oxidative ring-expansion prior to an intramolecular cyclization (PubMed:37301868). VibCAR acts as a natural product biosynthesis enzyme that resembles non-ribosomal peptide synthetases, yet serves to modify one substrate, rather than to condense two or more building blocks. The A-domain preferentially accepts 3-prenyl-4-hydroxybenzoate to redice it stepwise to the corresponding aldehyde 3-prenyl-4-hydroxybenzaldehyde (PubMed:37301868). Cannot reduce 4-hydroxybenzoate to form 4-hydroxybenzaldehyde (PubMed:37301868). The pathway begins with 4-hydroxybenzoate which is converted by the UbiA prenyltransferases (VibP1/VibP2) into 3-prenyl-4-hydroxybenzoate. 3-prenyl-4-hydroxybenzoate is reduced stepwise to the corresponding aldehyde 3-prenyl-4-hydroxybenzaldehyde by catalysis of the carboxylic acid reductase BvCAR. 3-prenyl-4-hydroxybenzaldehyde is then converted to 3-prenyl-4-hydroxybenzylalcohol by aldehyde reductases (BvARs). Subsequently, 3-prenyl-4-hydroxybenzylalcohol undergoes ring-expansive oxygenation catalyzed by an NADPH/FAD-dependent monooxygenase VibO to generate the oxepinone unit in 1,5-seco-vibralactone. Finally, the cyclase VibC catalyzes the cyclization of 1,5-seco-vibralactone to vibralactone (Probable).
  Evidence for the pathway: experimental (PMID:37301868)
Member: Vibralactone cyclase, gene vibC, UniProt A0A6P3CW43, EC 3.-.-.-
  Function: Cyclase involved in the biosynthesis of vibralactone, one of the strongest lipase inhibitors that contains an unusual beta-lactone-fused bicycle derived from an aryl ring moiety by an oxidative ring-expansion prior to an intramolecular cyclization (PubMed:32050043). VibC acts as a unique hydrolase performing the carbocycle formation of an oxepinone to a fused bicyclic beta-lactone and converts 1,5-Seco-vibralactone to vibralactone (PubMed:32050043). The pathway begins with 4-hydroxybenzoate which is converted by the UbiA prenyltransferases (VibP1/VibP2) into 3-prenyl-4-hydroxybenzoate. 3-prenyl-4-hydroxybenzoate is reduced stepwise to the corresponding aldehyde 3-prenyl-4-hydroxybenzaldehyde by catalysis of the carboxylic acid reductase BvCAR. 3-prenyl-4-hydroxybenzaldehyde is then converted to 3-prenyl-4-hydroxybenzylalcohol by aldehyde reductases (BvARs). Subsequently, 3-prenyl-4-hydroxybenzylalcohol undergoes ring-expansive oxygenation catalyzed by an NADPH/FAD-dependent monooxygenase VibO to generate the oxepinone unit in 1,5-seco-vibralactone. Finally, the cyclase VibC catalyzes the cyclization of 1,5-seco-vibralactone to vibralactone (Probable).
  Evidence for the pathway: experimental (PMID:32050043)
Member: 4-hydroxybenzoate decarboxylase, gene vibMO1, UniProt A0A167KUL3, EC 1.-.-.-
  Cofactors: FAD
  Function: FAD-dependent monooxygenase involved in the biosynthesis of vibralactone, one of the strongest lipase inhibitors that contains an unusual beta-lactone-fused bicycle derived from an aryl ring moiety by an oxidative ring-expansion prior to an intramolecular cyclization (PubMed:27007916). VibMO1 catalyzes the oxidative decarboxylation of 3-prenyl 4-hydroxybenzoate to prenylhydroquinone and can thus be considered as the enzyme most likely to be involved in a divergent pathway leading to skeletally distinct compounds (PubMed:27007916).
  Evidence for the pathway: experimental (PMID:27007916)
Member: FAD-dependent monooxygenase vibO, gene vibO, UniProt A0AA82WP17, EC 1.-.-.-
  Cofactors: FAD
  Function: FAD-dependent monooxygenase involved in the biosynthesis of vibralactone, one of the strongest lipase inhibitors that contains an unusual beta-lactone-fused bicycle derived from an aryl ring moiety by an oxidative ring-expansion prior to an intramolecular cyclization (PubMed:37301868). VibO acts as the key enzyme performing a crucial ring-expansive oxygenation on the phenol ring to generate the oxepin-2-one structure of 1,5-Seco-vibralactone (PubMed:37301868). VibO is dependent exclusively on NADPH and no detectable product is observed with NADH (PubMed:37301868). The pathway begins with 4-hydroxybenzoate which is converted by the UbiA prenyltransferases (VibP1/VibP2) into 3-prenyl-4-hydroxybenzoate. 3-prenyl-4-hydroxybenzoate is reduced stepwise to the corresponding aldehyde 3-prenyl-4-hydroxybenzaldehyde by catalysis of the carboxylic acid reductase BvCAR. 3-prenyl-4-hydroxybenzaldehyde is then converted to 3-prenyl-4-hydroxybenzylalcohol by aldehyde reductases (BvARs). Subsequently, 3-prenyl-4-hydroxybenzylalcohol undergoes ring-expansive oxygenation catalyzed by an NADPH/FAD-dependent monooxygenase VibO to generate the oxepinone unit in 1,5-seco-vibralactone. Finally, the cyclase VibC catalyzes the cyclization of 1,5-seco-vibralactone to vibralactone (Probable).
  Evidence for the pathway: experimental (PMID:37301868)
Member: UbiA prenyltransferase vibP1, gene vibP1, UniProt P0DYK3, EC 2.5.1.-
  Cofactors: Mg(2+)
  Location: Membrane; Multi-pass membrane protein
  Function: Prenyltransferase involved in the biosynthesis of vibralactone, one of the strongest lipase inhibitors that contains an unusual beta-lactone-fused bicycle derived from an aryl ring moiety by an oxidative ring-expansion prior to an intramolecular cyclization (PubMed:37301868). VibP1 and vibP2 both act as membrane-bound prenyltranferases and catalyze the first reaction of the pathway which is the conversion of 4-hydroxybenzoate into 3-prenyl-4-hydroxybenzoate (PubMed:37301868). 3-prenyl-4-hydroxybenzoate is reduced stepwise to the corresponding aldehyde 3-prenyl-4-hydroxybenzaldehyde by catalysis of the carboxylic acid reductase BvCAR. 3-prenyl-4-hydroxybenzaldehyde is then converted to 3-prenyl-4-hydroxybenzylalcohol by aldehyde reductases (BvARs). Subsequently, 3-prenyl-4-hydroxybenzylalcohol undergoes ring-expansive oxygenation catalyzed by an NADPH/FAD-dependent monooxygenase VibO to generate the oxepinone unit in 1,5-seco-vibralactone. Finally, the cyclase VibC catalyzes the cyclization of 1,5-seco-vibralactone to vibralactone (Probable).
  Evidence for the pathway: experimental (PMID:37301868)
Member: UbiA prenyltransferase vibP2, gene vibP2, UniProt P0DYK4, EC 2.5.1.-
  Cofactors: Mg(2+)
  Location: Membrane; Multi-pass membrane protein
  Function: Prenyltransferase involved in the biosynthesis of vibralactone, one of the strongest lipase inhibitors that contains an unusual beta-lactone-fused bicycle derived from an aryl ring moiety by an oxidative ring-expansion prior to an intramolecular cyclization (PubMed:37301868). VibP1 and vibP2 both act as membrane-bound prenyltranferases and catalyze the first reaction of the pathway which is the conversion of 4-hydroxybenzoate into 3-prenyl-4-hydroxybenzoate (PubMed:37301868). 3-prenyl-4-hydroxybenzoate is reduced stepwise to the corresponding aldehyde 3-prenyl-4-hydroxybenzaldehyde by catalysis of the carboxylic acid reductase BvCAR. 3-prenyl-4-hydroxybenzaldehyde is then converted to 3-prenyl-4-hydroxybenzylalcohol by aldehyde reductases (BvARs). Subsequently, 3-prenyl-4-hydroxybenzylalcohol undergoes ring-expansive oxygenation catalyzed by an NADPH/FAD-dependent monooxygenase VibO to generate the oxepinone unit in 1,5-seco-vibralactone. Finally, the cyclase VibC catalyzes the cyclization of 1,5-seco-vibralactone to vibralactone (Probable).
  Evidence for the pathway: experimental (PMID:37301868)
